Gilvocarcin biosynthetic gene cluster (DoBISCUIT) (part 1 of 2)

Organism: Streptomyces griseoflavus; strain Gö 3592

Genes, in cluster order
- gilS (Gilvo_00010, AY233211 4068-799, -): putative AfsR family transcriptional regulator. SARP family; 4.1 transcriptional regulator
- gilN (Gilvo_00020, AY233211 5198-4305, -): hypothetical protein. 5.4 hypothetical protein
  note: GilN
  PMID 12822997: The complete gene cluster of the antitumor agent gilvocarcin V and its implication for the biosynthesis of the gilvocarcins. (J Am Chem Soc. , 2003) Curator's comment: gilvocarcin(gil) gene cluster同定のためにクローニングされたcos-G9B3をS.lividans TK24に導入すると、wildレベルのgilvocarcins V and M産生あり。よってgilvocarcin生合成のための完全なclusterが含まれている。 cos-G9B3をサブクローニングしてシークエンス。32.9kbpに26ORFsあり supporting info. Table 1 GilN(297aa): Unknown 配列解析のみ
- gilL (Gilvo_00030, AY233211 6052-5414, -): putative oxidoreductase. 5.1 general function
  note: GilL
  PMID 12822997: The complete gene cluster of the antitumor agent gilvocarcin V and its implication for the biosynthesis of the gilvocarcins. (J Am Chem Soc. , 2003) Curator's comment: gilvocarcin(gil) gene cluster同定のためにクローニングされたcos-G9B3をS.lividans TK24に導入すると、wildレベルのgilvocarcins V and M産生あり。よってgilvocarcin生合成のための完全なclusterが含まれている。 cos-G9B3をサブクローニングしてシークエンス。32.9kbpに26ORFsあり。 supporting info. Table 1 GilL(212aa): Unknown 配列解析のみ Related Reference ACC P30043 PmId PMID 7929092: ( , ) Curator's comment: Blast 339th, id31%, 7e-07 human_BLVRB(FLR) Flavin reductase(EC 1.5.1.30) Biliverdin reductase B(EC 1.3.1.24) 機能解析実験がされている。 EC 1.5.1.30: reduced riboflavin + NADP+ = riboflavin + NADPH + H+ EC 1.3.1.24: bilirubin + NAD(P)+ = biliverdin + NAD(P)H + H+
- gilOIII (Gilvo_00040, AY233211 7769-6573, -): cytochrome P450. C-1'' hydroxylate vinyl group formation; 3.3 modification reduction
  note: GilOIII
  PMID 12822997: The complete gene cluster of the antitumor agent gilvocarcin V and its implication for the biosynthesis of the gilvocarcins. (J Am Chem Soc. , 2003) PMID 16795121: Inactivation of gilGT, encoding a C-glycosyltransferase, and gilOIII, encoding a P450 enzyme, allows the details of the late biosynthetic pathway to gilvocarcin V to be delineated. (Chembiochem. , 2006) Curator's comment: [PMID: 12822997](2003) gilvocarcin(gil) gene cluster同定のためにクローニングされたcos-G9B3をS.lividans TK24に導入すると、wildレベルのgilvocarcins V and M産生あり。よってgilvocarcin生合成のための完全なclusterが含まれている。 cos-G9B3をサブクローニングしてシークエンス。32.9kbpに26ORFsあり。 supporting info. Table 1 GilOIII (398aa): Cytochrome P450 oxygenase 配列解析のみ。1''-positionのHがP450 hydroxylase_GilOIIIでOH基となり、それが隣のmethyl基のHと共にdehydrationを受けてvinyl基を形成すると提唱されている。 --- [PMID: 16795121](2006) gilOIIIのdeletion mutantは、gilvocarcin E (gilvocarcin Vのvinyl基部分が-CH2-CH3)を蓄積。 よってGilOIII はgilvocarcin Vのvinyl基形成に関連するP450 enzymeである。 しかしgilvocarcin Eはgilvocarcin V生合成の中間体ではなく、shunt産物であり、生合成経路においてvinyl基形成が起こる順番は確定できない。
- gilGT (Gilvo_00050, AY233211 8913-7774, -): C-glycosyltransferase. D-fucofuranose; 2.3 modification addition of sugar moiety
  note: GilGT
  PMID 12822997: The complete gene cluster of the antitumor agent gilvocarcin V and its implication for the biosynthesis of the gilvocarcins. (J Am Chem Soc. , 2003) PMID 16795121: Inactivation of gilGT, encoding a C-glycosyltransferase, and gilOIII, encoding a P450 enzyme, allows the details of the late biosynthetic pathway to gilvocarcin V to be delineated. (Chembiochem. , 2006) PMID 21075894: Engineered biosynthesis of gilvocarcin analogues with altered deoxyhexopyranose moieties. (Appl Environ Microbiol. , 2011) Curator's comment: [PMID: 12822997](2003) gilvocarcin(gil) gene cluster同定のためにクローニングされたcos-G9B3をS.lividans TK24に導入すると、wildレベルのgilvocarcins V and M産生あり。よってgilvocarcin生合成のための完全なclusterが含まれている。 cos-G9B3をサブクローニングしてシークエンス。32.9kbpに26ORFsあり。 supporting info. Table 1 GilGT(495aa): Glycosyltransferase 配列解析のみ --- [PMID: 16795121](2006) これまでに報告されていたgilGTは、2つの遺伝子を含むことが再シークエンスで判明。 上流の小さな遺伝子gilV(116aa)は機能不明。 下流の大きな遺伝子gilGT(379aa)はC-glycosyltransferase。 gilGT deletion mutantはdefucogilvocarcin E、defucogilvocarcin Mを蓄積。 これらはどちらもsugar moietyを含まない。 よってgilGTのC-glycosylTFとしての機能を証明する。 同じくsugar moietyを含まないdefucogilvocarcin Vがmutantで蓄積しないのは、gilGTのdeletionによってすぐ下流に並ぶgilOIII のribosomal binding siteも除去されてしまったせいではないかと説明している。 --- [PMID: 21075894](2010) GilGTは適度に柔軟性があるC-glycosyltransferaseで、gilvocarcinsのaglycone骨格へD- and L-hexopyranoseを移動できる。 Related Reference ACC Q9ZGC0 NITE Lando_00200 PmId PMID 15977274: LanGT2 Catalyzes the First Glycosylation Step during landomycin A biosynthesis. (Chembioch
- gilV (Gilvo_00060, AY233211 9260-8910, -): hypothetical protein. 5.4 hypothetical protein
  PMID 12822997: The complete gene cluster of the antitumor agent gilvocarcin V and its implication for the biosynthesis of the gilvocarcins. (J Am Chem Soc. , 2003) PMID 16795121: Inactivation of gilGT, encoding a C-glycosyltransferase, and gilOIII, encoding a P450 enzyme, allows the details of the late biosynthetic pathway to gilvocarcin V to be delineated. (Chembiochem. , 2006) Curator's comment: [PMID: 12822997](2003) gilvocarcin(gil) gene cluster同定のためにクローニングされたcos-G9B3をS.lividans TK24に導入すると、wildレベルのgilvocarcins V and M産生あり。よってgilvocarcin生合成のための完全なclusterが含まれている。 cos-G9B3をサブクローニングしてシークエンス。32.9kbpに26ORFsあり。 supporting info. Table 1 GilGT(495aa): Glycosyltransferase 配列解析のみ --- [PMID: 16795121](2006) これまでに報告されていたgilGTは、2つの遺伝子を含むことが再シークエンスで判明。 上流の小さな遺伝子gilV(116aa)は機能不明。 下流の大きな遺伝子gilGT(379aa)はC-glycosyltransferase。
- gilM (Gilvo_00070, AY233211 10000-9257, -): oxidoreductase/C-12 O-methyltransferase. quinone reduction hemiacetal formation; 3.2 modification methylation
  note: GilM
  PMID 12822997: The complete gene cluster of the antitumor agent gilvocarcin V and its implication for the biosynthesis of the gilvocarcins. (J Am Chem Soc. , 2003) PMID 22800463: Roles of the synergistic reductive O-methyltransferase GilM and of O-methyltransferase GilMT in the gilvocarcin biosynthetic pathway. (J Am Chem Soc. , 2012) Curator's comment: [PMID: 12822997](2003) gilvocarcin(gil) gene cluster同定のためにクローニングされたcos-G9B3をS.lividans TK24に導入すると、wildレベルのgilvocarcins V and M産生あり。よってgilvocarcin生合成のための完全なclusterが含まれている。 cos-G9B3をサブクローニングしてシークエンス。32.9kbpに26ORFsあり。 supporting info. Table 1 GilM(247aa): Unknown 配列解析のみ closest homolog=Rv2675c(38%) --- [PMID: 22800463](2012) GilMT and GilMの調査。 recombinant enzymesを使った合成中間体とのin vitro実験。 GilMT反応由来の産物5とGilMを反応させて産物を解析。 GilMはgilvocarcinsのtetracyclic coreを構築するために一連の反応を触媒する。 産物5 ↓quinone還元 ↓hemiacetal形成 demethyl-defuco-pregilvocarcin M ↓O-methylation defuco-pregilvocarcin M 「GilMはGilRの反応によるFADH2供給を受けて還元的触媒を媒介する。 GilMの反応により、FADH2はGilRのためのFADへとリサイクルされる。」 と仮定し、defuco-gilvocarcin Mの産生量が産物5 + GilMより、産物5 + GilM + GilRで10倍増えることから、GilMはGilRと相乗的に働くことが確認されたと述べている。 この珍しい相乗効果により、polyketide由来defuco-gilvocarcin chromphoreの生合成は最終的に完了する。 defuco-pregilvocarcin M ↓GilR: FAD-dependent oxidoreductase defuco-gilvocarcin M
- gilR (Gilvo_00080, AY233211 11512-10016, -): FAD-dependent C-6 dehydrogenase. lactone formation; 3.3 modification reduction
  note: GilR
  PMID 12822997: The complete gene cluster of the antitumor agent gilvocarcin V and its implication for the biosynthesis of the gilvocarcins. (J Am Chem Soc. , 2003) PMID 19388008: GilR, an unusual lactone-forming enzyme involved in gilvocarcin biosynthesis. (Chembiochem. , 2009) PMID 21561854: The crystal structure and mechanism of an unusual oxidoreductase, GilR, involved in gilvocarcin V biosynthesis. (J Biol Chem. , 2011) PMID 22800463: Roles of the synergistic reductive O-methyltransferase GilM and of O-methyltransferase GilMT in the gilvocarcin biosynthetic pathway. (J Am Chem Soc. , 2012) Curator's comment: [PMID: 12822997](2003) gilvocarcin(gil) gene cluster同定のためにクローニングされたcos-G9B3をS.lividans TK24に導入すると、wildレベルのgilvocarcins V and M産生あり。よってgilvocarcin生合成のための完全なclusterが含まれている。 cos-G9B3をサブクローニングしてシークエンス。32.9kbpに26ORFsあり。 supporting info. Table 1 GilR(498aa): Oxidoreductase 配列解析のみ --- [PMID: 19388008](2009) oxidoreductase GilRを精製し特徴づけ。 GilRはFADを使用してpregilvocarcin V→gilvocarcin V(GV)へのdehydrogenationを触媒してlactoneを形成することを実証。 これはGV生合成経路の最終ステップに当たる。 --- [PMID: 21561854](2011) GilRとその基質pregilvocarcin Vの複合体を結晶構造解析。 GilRはcofactor FADで繋がれたdimerを形成。 mutagenesisと機能測定から触媒作用メカニズムを提唱。 --- [PMID: 22800463](2012) GilMT and GilMの調査。 recombinant enzymesを使った合成中間体とのin vitro実験。 GilRはGilMが反応に利用するFADH2を供給し、GilMの反応によりFADはリサイクルされると提唱している。 defuco-gilvocarcin Mの産生量が産物5 + GilMより、産物5 + GilM + GilRで10倍増えることから、GilMはGilRと相乗的に働くことが確認されたと述べている。
- gilOII (Gilvo_00090, AY233211 12195-11509, -): dehydrorabelomycin C-5 hydroxylase/Baeyer-Villiger monooxygenase/decarboxylase. ring opening; 3.4 other modification
  note: GilOII
  PMID 12822997: The complete gene cluster of the antitumor agent gilvocarcin V and its implication for the biosynthesis of the gilvocarcins. (J Am Chem Soc. , 2003) PMID 17346045: Multi-oxygenase complexes of the gilvocarcin and jadomycin biosyntheses. (J Am Chem Soc. , 2007) PMID 22465094: Delineation of gilvocarcin, jadomycin, and landomycin pathways through combinatorial biosynthetic enzymology. (Curr Opin Chem Biol. , 2012) PMID 23102024: Baeyer-Villiger C-C bond cleavage reaction in gilvocarcin and jadomycin biosynthesis. (J Am Chem Soc. , 2012) Curator's comment: [PMID: 12822997](2003) gilvocarcin(gil) gene cluster同定のためにクローニングされたcos-G9B3をS.lividans TK24に導入すると、wildレベルのgilvocarcins V and M産生あり。よってgilvocarcin生合成のための完全なclusterが含まれている。 cos-G9B3をサブクローニングしてシークエンス。32.9kbpに26ORFsあり。 supporting info. Table 1 GilOII (228aa): anthrone-oxygenase 配列解析のみ。 おそらくangucyclinone中間体Xを導くanthrone oxidationを担う。 --- 同じ著者らの続報 [PMID: 17346045](2007) gilOII(-) mutantは、主要代謝産物としてangucyclinone shunt productであるvinyl-dehydrorabelomycinを蓄積。これはgilvocarcin pathwayの酸化的再編成カスケード内でC-C結合切断過程の必須要素としてGilOII が参加することを証明する。 JadH and JadFはそれぞれGilOI and GilOIVと互換性があるが、jadGはgilOII を置換することができないので、少し役割が違うのかもしれない。 multi-oxygenase complexes Jad-F-G-H (on plasmid pJadFGH) または Gil-OI-OII-OIV (on pGilOIOIIOIV)は、UWM6からjadomycin Aを合成できるが、gilvocarcinsの典型的な骨格を再構築できない。 よってgilvocarcin生合成経路では、multi-enzyme complexに必要なまだ同定されていない酵素がある(gilN, gilL, gilV, and gilMが候補)。 -- [PMID: 22465094](2012) GilOII + GilM + GilMT + GilR + E.coil flavin 
- gilMT (Gilvo_00100, AY233211 13423-12350, -): SAM-dependent O-methyltransferase. 3.2 modification methylation; EC 2.1.1.-
  note: GilMT
  PMID 12822997: The complete gene cluster of the antitumor agent gilvocarcin V and its implication for the biosynthesis of the gilvocarcins. (J Am Chem Soc. , 2003) PMID 22800463: Roles of the synergistic reductive O-methyltransferase GilM and of O-methyltransferase GilMT in the gilvocarcin biosynthetic pathway. (J Am Chem Soc. , 2012) Curator's comment: [PMID: 12822997](2003) gilvocarcin(gil) gene cluster同定のためにクローニングされたcos-G9B3をS.lividans TK24に導入すると、wildレベルのgilvocarcins V and M産生あり。よってgilvocarcin生合成のための完全なclusterが含まれている。 cos-G9B3をサブクローニングしてシークエンス。32.9kbpに26ORFsあり。 supporting info. Table 1 GilMT(357aa): O-methyltransferase 配列解析のみ 2か所のO-methylationを担う酵素として割り当てられている。 -- [PMID: 22800463](2012) GilMT and GilMの調査。 recombinant enzymesを使った合成中間体とのin vitro実験。 モデル基質として2-aryl-5-hydroxy-1,4-naphthoquinoneを使用。 E.coliで発現、精製されたGilMTは、SAM存在下でこの基質のphenyl環のOH基がメチル化された化合物5を蓄積することを確認している。SAMがないとこの反応は起こらない。 もうひとつのC-12 O-methylationは、GilMによって触媒される。 Related Reference ACC P16559 PmId PMID 1548230: Nucleotide sequence of the tcmII-tcmIV region of the tetracenomycin C biosynthetic gene cluster of Streptomyces glaucescens and evidence that the tcmN gene encodes a multifunctional cyclase-dehydratase-O-methyl transferase. (J Bacteriol. , 1992) Curator's comment: Blast 63rd, id34%, 3e-38, C末部分hit[178-480/494] Streptomyces glaucescens_tcmN Multifunctional cyclase-dehydratase-3-O-methyl transferase tcmN S.glaucescens由来の抗生剤tetracenomycin C (Tcm C)合成に関わる遺伝子の一つ、tcmNに関する実験論文。 Tcm CのC-3 OH基のメチル化に影響のあるtcmII, IV mu
- gilJ (Gilvo_00110, AY233211 15465-13810, -): putative drug resistance transporter. 4.3 transport
  note: GilJ
  PMID 12822997: The complete gene cluster of the antitumor agent gilvocarcin V and its implication for the biosynthesis of the gilvocarcins. (J Am Chem Soc. , 2003) Curator's comment: gilvocarcin(gil) gene cluster同定のためにクローニングされたcos-G9B3をS.lividans TK24に導入すると、wildレベルのgilvocarcins V and M産生あり。よってgilvocarcin生合成のための完全なclusterが含まれている。 cos-G9B3をサブクローニングしてシークエンス。32.9kbpに26ORFsあり。 supporting info. Table 1 GilJ(551aa): Transporter 配列解析のみ。詳細記載なし。 Related Reference ACC O52557 NITE Rifam_00370 PmId PMID 17351715: RifP; a membrane protein involved in rifamycin export in Amycolatopsis mediterranei. (Biotechnol Lett. , 2007) Curator's comment: Blast 259th, id30%, 1e-39 Amycolatopsis mediterranei_rifP RifP [Rifam_00370]rifamycin resistance transporter --- [PMID: 17351715](2007)abstract rifP geneの発現停止株では細胞外のrifamycin Bが70%減少し、RifPに期待される53kDaタンパクも膜分画にみられない。 2D構造解析から、Drug:H+ antiporter familyに属することが示された。
- gilI (Gilvo_00120, AY233211 15618-16643, +): putative DeoR family transcriptional regulator. 4.1 transcriptional regulator
  note: GilI
  PMID 12822997: The complete gene cluster of the antitumor agent gilvocarcin V and its implication for the biosynthesis of the gilvocarcins. (J Am Chem Soc. , 2003) Curator's comment: gilvocarcin(gil) gene cluster同定のためにクローニングされたcos-G9B3をS.lividans TK24に導入すると、wildレベルのgilvocarcins V and M産生あり。よってgilvocarcin生合成のための完全なclusterが含まれている。 cos-G9B3をサブクローニングしてシークエンス。32.9kbpに26ORFsあり。 supporting info. Table 1 GilI (551aa): Repressor 配列解析のみ。詳細記載なし。 Related Reference ACC Q54822 NITE Adria_00110 PmId PMID 10846224: The dnrO gene encodes a DNA-binding protein that regulates daunorubicin production in Streptomyces peucetius by controlling expression of the dnrN pseudo response regulator gene. (Microbiology. , 2000) PMID 20122958: The activator/repressor protein DnrO of Streptomyces peucetius binds to DNA without changing its topology. (Int J Biol Macromol. , 2010) PMID 20529134: Modulation of dnrN expression by intracellular levels of DnrO and daunorubicin in Streptomyces peucetius. (FEMS Microbiol Lett. , 2010) PMID 20158521: Daunorubicin efflux in Streptomyces peucetius modulates biosynthesis by feedback regulation. (FEMS Microbiol Lett. , 2010) Curator's comment: Blast 51st, id39%, 1e-44 Streptomyces peucetius_dnrO Putative repressor [Adria_00110]transcriptional activator/repressor --- [PMID: 10846224](2000) dnrO::aphII mutant strainはDNR生合成不可能。 このmutant strainにdnrN or dnrI を導入すると生合成可能。 dnrI 発現はDnrNが必要なことがわかっているので、dnrN発現にDnrOが必要ということが示される。 DnrOをE.coliで過剰発現し、抽出液でmobility shift DNA-binding ass
- gilE (Gilvo_00130, AY233211 17696-16686, -): putative dTDP-glucose 4,6-dehydratase. D-fucofuranose; 2.3 modification addition of sugar moiety; EC 4.2.1.46
  note: GilE
  PMID 12822997: The complete gene cluster of the antitumor agent gilvocarcin V and its implication for the biosynthesis of the gilvocarcins. (J Am Chem Soc. , 2003) Curator's comment: gilvocarcin(gil) gene cluster同定のためにクローニングされたcos-G9B3をS.lividans TK24に導入すると、wildレベルのgilvocarcins V and M産生あり。よってgilvocarcin生合成のための完全なclusterが含まれている。 cos-G9B3をサブクローニングしてシークエンス。32.9kbpに26ORFsあり。 supporting info. Table 1 GilE(336aa): NDP-glucose 4,6 dehydratase 配列解析のみ。 D-fucofuranoseの生合成への関与が提唱されている。 Related Reference ACC Q194R3 NITE Mith_00070 PmId PMID 9150235: Cloning and insertional inactivation of Streptomyces argillaceus genes involved in the earliest steps of biosynthesis of the sugar moieties of the antitumor polyketide mithramycin. (J Bacteriol. , 1997) Curator's comment: Blast 10th, id73%, 1e-136 Streptomyces argillaceus_mtmE dTDP-glucose 4,6-dehydratase (EC 4.2.1.46) E. coli発現タンパクで活性見ている。 mtmD: glucose-1-phosphate:dTTP thymidylyl transferase mtmE: dTDP-D-glucose 4,6-dehydratase
- gilD (Gilvo_00140, AY233211 18760-17693, -): putative glucose-1-phosphate thymidylyltransferase putative dTDP-glucose synthase. D-fucofuranose; 2.3 modification addition of sugar moiety; EC 2.7.7.24
  note: GilD
  PMID 12822997: The complete gene cluster of the antitumor agent gilvocarcin V and its implication for the biosynthesis of the gilvocarcins. (J Am Chem Soc. , 2003) Curator's comment: gilvocarcin(gil) gene cluster同定のためにクローニングされたcos-G9B3をS.lividans TK24に導入すると、wildレベルのgilvocarcins V and M産生あり。よってgilvocarcin生合成のための完全なclusterが含まれている。 cos-G9B3をサブクローニングしてシークエンス。32.9kbpに26ORFsあり。 supporting info. Table 1 GilD(355aa): NDP-glucose synthase 配列解析のみ。 D-fucofuranoseの生合成への関与が提唱されている。 Related Reference ACC Q194R4 NITE Mith_00060 PmId PMID 9150235: Cloning and insertional inactivation of Streptomyces argillaceus genes involved in the earliest steps of biosynthesis of the sugar moieties of the antitumor polyketide mithramycin. (J Bacteriol. , 1997) Curator's comment: Blast 13th, id72%, 1e-141 Streptomyces argillaceus_mtmD DTDP-glucose synthase E. coli発現タンパクで以下の2酵素の活性見ている。 mtmD: glucose-1-phosphate:dTTP thymidylyl transferase mtmE: dTDP-D-glucose 4,6-dehydratase mtmD mutant -- accumulates premithramycinone
- gilH (Gilvo_00150, AY233211 18937-19578, +): putative oxidoreductase. 5.1 general function
  note: GilH
  PMID 12822997: The complete gene cluster of the antitumor agent gilvocarcin V and its implication for the biosynthesis of the gilvocarcins. (J Am Chem Soc. , 2003) PMID 19067453: Inactivation of the ketoreductase gilU gene of the gilvocarcin biosynthetic gene cluster yields new analogues with partly improved biological activity. (Chembiochem. , 2009) Curator's comment: [PMID: 12822997](2003) gilvocarcin(gil) gene cluster同定のためにクローニングされたcos-G9B3をS.lividans TK24に導入すると、wildレベルのgilvocarcins V and M産生あり。よってgilvocarcin生合成のための完全なclusterが含まれている。 cos-G9B3をサブクローニングしてシークエンス。32.9kbpに26ORFsあり。 supporting info. Table 1 GilH(213aa): Reductase 配列解析のみ。 gilHはKRをコードし、たぶんhydroquinone生成に関連する。 --- 同じ著者ら。 [PMID: 19067453](2009) GilHの不活化はgilvocarcin生合成に影響しない。 oxygenases GilOI and GilOIVのための還元されたcofactorsを供給するNADH:FAD reductaseかもしれない。 Related Reference ACC Q6T1C6 PmId PMID 15123249: Generation of new landomycins by combinatorial biosynthetic manipulation of the LndGT4 gene of the landomycin E cluster in S. globisporus. (Chem Biol. , 2004) Curator's comment: Blast 172nd, id38%, 1e-20, gapあり Streptomyces globisporus Putative reductase LndZ4 landomycin E産生株Streptomyces globisporus 1912にあるhomologue LndZ4/LndZ5における[PMID:15812784]と同様の実験報告。 ACC Q07923 PmId PMID 15184374: Crystal structure and functional characterization of yeast YLR011wp, an enzyme with NAD(P)H-FMN and ferric iron reductase activities. (J Biol Chem. , 2004) Curator's comment: Blast 198th, id37%, 1e-19, C末イマイチ Saccharomyces cerevisiae_LOT6 NA